Pathway figure: Molecular pathways of macrophage polarization
Paper: Pivotal regulators of tissue homeostasis and cancer: macrophages. Yulei Chen, et al. Exp Hematol Oncol. 2017;6:23. PMC5549331, F1
Automatic matches of the figure's words to Homo sapiens gene names (unchecked): TLR4, MYD88, IRF4, STAT6, STAT3, STAT1, IRF3, IRF5, MRC1, CXCL10

Caption: Molecular pathways of macrophage polarization. LPS and IFN-γ trigger the activation of TLR4 and IFN-γ receptor (IFNGR) pathways and induce the phosphorylation of the transcription factors IRF3, IRF5 and STAT1, leading to the transcription of M1-related genes. IL-4 and IL-13 signaling pathway is triggered via IL-4Rα to activate STAT6 and IRF4, thus regulating the expression of M2-related genes. IL-10 signals through IL-10 receptor (IL-10R) to activate STAT3, thereby triggering M2-like macrophage polarization
